MNXR204969: reaction in the MetaNetX namespace

Reaction: Glycyl-Glutamate (MNXM526036) [side 1] = Glycyl-Glutamate (MNXM526036) [side 2]
Mass and charge balanced. Transport between compartments.
Compounds:
- Glycyl-Glutamate (MNXM526036; chebi:193748), C7H12N2O5, charge 0, SMILES NCC(=O)NC(CCC(=O)O)C(=O)O

The same reaction in each source database:
- VMH GLYGLUtex: Glycyl-L-glutamate [extracellular] => Glycyl-L-glutamate [periplasm]
